Pathway: trehalose degradation
Organism: Escherichia coli O9:H4 (strain HS)

Class: Glycan degradation

Sub-pathway: D-glucose from alpha,alpha-trehalose
Step 1 of 1: Cytoplasmic trehalase, gene treF (EcHS_A3722), UniProt A8A5X9, EC 3.2.1.28
  alpha,alpha-trehalose + H2O = alpha-D-glucose + beta-D-glucose [RHEA:32675]
  Location: Cytoplasm
  Function: Hydrolyzes trehalose to glucose. Could be involved, in cells returning to low osmolarity conditions, in the utilization of the accumulated cytoplasmic trehalose, which was synthesized in response to high osmolarity.
  Evidence for the pathway: by sequence model
